# NUAK1
Type: protein
Organism: Homo sapiens
Identifier: O60285
Protein name: NUAK family SNF1-like kinase 1

Curated causal relations that act on it:
AKT (protein family: AKT1, AKT2, AKT3) up-regulates NUAK1 by phosphorylation at Ser600 (PARQRIRsCVSAENF).
  Evidence (PMID 12409306; Homo sapiens): Ser(600) in ark5 was found to be phosphorylated by active akt resulting in the activation of kinase activity.

AKT1 (RAC-alpha serine/threonine-protein kinase) up-regulates NUAK1 by phosphorylation at Ser600 (PARQRIRsCVSAENF).
  Evidence (PMID 12409306; Homo sapiens): Ser(600) in ark5 was found to be phosphorylated by active akt resulting in the activation of kinase activity.

STK11 (Serine/threonine-protein kinase STK11) up-regulates NUAK1 by phosphorylation at Thr211 (QKDKFLQtFCGSPLY).
  Evidence (PMID 14976552; Homo sapiens): A total of 12 human kinases (nuak1, nuak2, brsk1, brsk2, qik, qsk, sik, mark1, mark2, mark3, mark4 and melk) are related to ampk. Here we demonstrate that lkb1 can phosphorylate the t-loop of all the members of this subfamily, apart from melk, increasing their activity >50-fold.